Blue Diaper Syndrome (SMP0000583, PW000559)

Organism: Homo sapiens
Category: Metabolite Pathway / Disease

Description:
Blue diaper syndrome is a recessive metabolic disorder that has not yet been determined to be X-linked or autosomal. This syndrome is caused by a mutation in the large neutral amino acids transporter small subunit 1 protein, which allows tryptophan, among other amino acids, to be reabsorbed in the kidneys. The excess tryptophan found in the intestine is digested by bacteria which excrete indole, which can undergo oxidation to produce indigo blue. This is seen in the diapers of infants affected by blue diaper syndrome, due to the increased levels of indole in their urine or feces. Other symptoms can include bacterial infections, damage to various parts of the eye, hypercalcemia, and impaired kidney function due to this. Treatment can include a calcium restricted diet in order to prevent hypercalcemia, and a tryptophan restricted diet to prevent all systems. If bacterial infections are common, antibiotics may be prescribed.

Proteins:
Sodium/potassium-transporting ATPase subunit alpha-3 (ATP1A3, P13637); Solute carrier family 22 member 2 (SLC22A2, O15244); ATPase, (Na+)/K+ transporting, beta 4 polypeptide (B7ZKV8); Chloride channel protein ClC-Ka (CLCNKA, P51800); Sodium/potassium-transporting ATPase subunit gamma (FXYD2, P54710); Large neutral amino acids transporter small subunit 2 (SLC7A8, Q9UHI5); Sodium/potassium-transporting ATPase subunit beta-3 (ATP1B3, P54709); Solute carrier family 12 member 6 (SLC12A6, Q9UHW9); Sodium- and chloride-dependent transporter XTRP3 (SLC6A20, Q9NP91); Solute carrier family 22 member 6 (SLC22A6, Q4U2R8); 4F2 cell-surface antigen heavy chain (SLC3A2, P08195); Y+L amino acid transporter 1 (SLC7A7, Q9UM01); Y+L amino acid transporter 2 (SLC7A6, Q92536); Sodium/potassium-transporting ATPase subunit beta-1 (ATP1B1, P05026); Amiloride-sensitive sodium channel subunit delta (SCNN1D, P51172); Solute carrier family 12 member 3 (SLC12A3, P55017); Amiloride-sensitive sodium channel subunit beta (SCNN1B, P51168); Sodium/potassium-transporting ATPase subunit beta-2 (ATP1B2, P14415); Excitatory amino acid transporter 3 (SLC1A1, P43005); Sodium/potassium-transporting ATPase subunit alpha-4 (ATP1A4, Q13733); Urea transporter 2 (SLC14A2, Q15849); Sodium/potassium-transporting ATPase subunit alpha-1 (ATP1A1, P05023); Sodium-coupled neutral amino acid transporter 4 (SLC38A4, Q969I6); Amiloride-sensitive sodium channel subunit alpha (SCNN1A, P37088); B(0,+)-type amino acid transporter 1 (SLC7A9, P82251); Neutral and basic amino acid transport protein rBAT (SLC3A1, Q07837); Large neutral amino acids transporter small subunit 1 (SLC7A5, Q01650); Mineralocorticoid receptor (NR3C2, P08235); Amiloride-sensitive sodium channel subunit gamma (SCNN1G, P51170); Sodium/potassium-transporting ATPase subunit alpha-2 (ATP1A2, P50993); Solute carrier family 12 member 1 (SLC12A1, Q13621)

Metabolites:
Aldosterone; Chloride ion; Hydrogen carbonate; Imino acids; L-Amino acid; L-Cysteine; Large Neutral Amino Acids; Organic Anion; Organic Cation; Potassium; Sodium; Urea

Steps:
1. Transport: L-Cysteine [Extracellular Space] => L-Cysteine [Cytosol]; transporter: Neutral and basic amino acid transport protein rBAT/B(0,+)-type amino acid transporter 1 (SLC3A1, SLC7A9)
2. Transport: Organic Anion [Cytosol] => Organic Anion [Extracellular Space]; transporter: Solute carrier family 22 member 6 (SLC22A6)
3. Transport: Chloride ion [Cytosol] + Potassium [Cytosol] => Chloride ion [Extracellular Space] + Potassium [Extracellular Space]; transporter: Solute carrier family 12 member 6 (SLC12A6)
4. Transport: Sodium [Extracellular Space] + 2 Chloride ion [Extracellular Space] + Potassium [Extracellular Space] => 2 Chloride ion [Cytosol] + Potassium [Cytosol] + Sodium [Cytosol]; transporter: Solute carrier family 12 member 1 (SLC12A1)
5. Transport: Sodium [Extracellular Space] + Chloride ion [Extracellular Space] => Chloride ion [Cytosol] + Sodium [Cytosol]; transporter: Solute carrier family 12 member 3 (SLC12A3)
6. Transport: Chloride ion [Cytosol] => Chloride ion [Extracellular Space]; transporter: Chloride channel protein ClC-Ka (CLCNKA)
7. Transport: Imino acids [Extracellular Space] + Sodium [Extracellular Space] + Chloride ion [Extracellular Space] => Imino acids [Cytosol] + Chloride ion [Cytosol] + Sodium [Cytosol]; transporter: Sodium- and chloride-dependent transporter XTRP3 (SLC6A20)
8. Transport: 3 Sodium [Cytosol] + 2 Potassium [Extracellular Space] => 3 Sodium [Extracellular Space] + 2 Potassium [Cytosol]; transporter: Sodium/potassium ATPase (ATP1B2, ATP1A1, ATP1B1, FXYD2, ATP1A4, ATP1A2, ATP1B3, ATP1A3)
9. Transport: Organic Cation [Cytosol] => Organic Cation [Extracellular Space]; transporter: Solute carrier family 22 member 2 (SLC22A2)
10. Transport: Sodium [Extracellular Space] => Sodium [Cytosol]; transporter: Epithelial Sodium Channel (SCNN1G, SCNN1D, SCNN1B, SCNN1A)
11. Transport: Large Neutral Amino Acids [Cytosol] => Large Neutral Amino Acids [Extracellular Space]; transporter: SLC3A2/4F2hc Large neutral amino acids transporter small subunit 1 (SLC7A5, SLC3A2), SLC3A2/4F2hc Large neutral amino acids transporter small subunit 2 (SLC7A8, SLC3A2)
12. Transport: Sodium [Extracellular Space] + L-Amino acid [Extracellular Space] => L-Amino acid [Cytosol] + Sodium [Cytosol]; transporter: Excitatory amino acid transporter 3 (SLC1A1)
13. Transport: L-Amino acid [Cytosol] + Sodium [Cytosol] => Sodium [Extracellular Space] + L-Amino acid [Extracellular Space]; transporter: Sodium-coupled neutral amino acid transporter 4 (SLC38A4)
14. Transport: L-Amino acid [Cytosol] + Sodium [Cytosol] => Sodium [Extracellular Space] + L-Amino acid [Extracellular Space]; transporter: SLC3A2/4F2hc Y+L amino acid transporter 2 (SLC3A2, SLC7A6), SLC3A2/4F2hc Y+L amino acid transporter 1 (SLC7A7, SLC3A2)
15. Transport: Hydrogen carbonate [Extracellular Space] => Hydrogen carbonate [Cytosol]
16. Transport: Hydrogen carbonate [Cytosol] => Hydrogen carbonate [Extracellular Space]
17. Transport: Urea [Cytosol] => Urea [Extracellular Space]; transporter: Urea transporter 2 (SLC14A2)
18. Transport: Urea [Extracellular Space] => Urea [Cytosol]; transporter: Urea transporter 2 (SLC14A2)

Linked pathways:
Transcription/Translation (SMP0000019) via Epithelial Sodium Channel, Sodium/potassium ATPase, Active Mineralocorticoid receptor (Homo sapiens)_Aldosterone

References:
PMID 14246093, PMID 4626127, PMID 25318757, PMID 11473623, PMID 24855283, PMID 8812482, PMID 12112667, PMID 8528245, PMID 2430951, PMID 7536695, PMID 14702039, PMID 12953268, PMID 12539047, PMID 15174025